The purinome in the MM environment under bone marrow niche metabolic reprogramming
CD38 in Adenosinergic Pathways and Metabolic Re-programming in Human Multiple Myeloma Cells: In-tandem Insights From Basic Science to Therapy. Alberto L. Horenstein, et al. Front Immunol. 2019;10:760. PMC6491463, Figure 1

A schematic representation of the purinome in the MM environment under bone marrow niche metabolic reprogramming. Unlike normal cells, tumor cells (i.e., MM) utilize glycolysis instead of OXPHOS for metabolic reprogramming: most of the resulting pyruvate is catalyzed by lactate dehydrogenase A (LDH-A) to lactic acid simultaneously producing protons (H+). The efflux of lactic acid and H+ induces lactic acidosis generating an acidic TME (pH < 6.5). Cytoplasmic ATP, cAMP, and NAD+ actively secreted across nucleotide transporters (e.g., ABC transporter, Pannexin/Connexin channels, MRP4) or passively after cell lysis, are metabolized in the hypoxic acidic BM niche to ADO. The purinome (e.g., complex network of nucleotidic substrates, ectonucleotidases, signaling by-products, and purinergic receptors) operating in the BM niche exploit the classical pathway (CD39/CD73) for ATP substrate and the (CD38/CD203a/CD73) pathway for NAD+, flanked by an alternative (PDE/CD73) pathway that converts cAMP to AMP for generating the immunosuppressive ADO. Generated ADO binds to P1 purinergic ADO receptors (ADOR) and activates adenylyl cyclase, which catalyzes the formation of the intracellular second messenger cAMP. Eventually, ADO can also be inactivated at the cell surface by an ADA/CD26 complex that converts it into inosine (INO) or internalized by nucleoside transporters. The extracellular ATP breakdown follows under physiological conditions the classical ATP/ADP/AMP/ADO adenosinergic pathway. However, the presence of high ATP concentration in the TME lead AMP to be converted by AMP deaminase (AMPD) into inosine monophosphate (IMP), which in turn is dephosphorylated by 5′-NT/CD73 into INO.

Automatic matches of the figure's words to Homo sapiens gene names (unchecked): LDHA, 100187907, CD38, ADA, ADO
